4′-hydroxychalcone nanofiber hydrogel dressing promotes diabetic chronic wound healing by regulating macrophage polarization via the TLR/IL-17/TNF signaling pathway
4′-hydroxychalcone nanofiber hydrogel dressing promotes diabetic chronic wound healing by regulating macrophage polarization via the TLR/IL-17/TNF signaling pathway. Hong-Yang Li, et al. Mater Today Bio. 2025 Dec;35(NA). PMC12615295, F9

P-4HC improved wound healing by promoting M2 polarization via the inhibition of the TLR/IL-17/TNF pathways

Text mining of the figure suggests these Homo sapiens genes: ARG1, TLR9, MYD88, TNF, CD86, IL17RC, TRAF1
Text mining of the figure suggests these Mus musculus genes: Tlr9, Myd88, Tnf, Cd86, Il17ra, Traf1
